Thermodynamics of the reactions of 3 ', 5 '-cyclic-GMP phosphodiesterase (EC 3.1.4.35), NIST TECRDB

guanosine 3 ',5 '-cyclic phosphate(aq) + H2O(l) = guanosine 5 '-phosphate(aq)
  89HAG/ROS Method: calorimetry.
  - T 298.15 K, pH 7.15, rating A